ZFP36L1: pathway-derived functional interactions
Reactome functional interaction network. Organism: Homo sapiens.

- ZFP36L1 is acted on by [catalysis] AKT1, MAPKAPK2.
- ZFP36L1 is acted on by [expression control] BCL11A, BCLAF1, MEF2A, NFKB1.
- ZFP36L1 is functionally linked, without direction, to [same complex, shared input] DCP1A, DCP2, DIS3, EXOSC1, EXOSC2, EXOSC3, EXOSC4, EXOSC5, EXOSC6, EXOSC7, EXOSC8, EXOSC9, XRN1, YWHAB.